MNXR163084: Transport of TrpPhe, Extracellular

Reaction: PMF [side 1] + Tryptophanyl-Phenylalanine [side 1] = PMF [side 2] + Tryptophanyl-Phenylalanine [side 2]
Mass and charge balanced. Transport between compartments.
Compounds:
- PMF (MNXM01; mnx:PMF), H, charge 1, SMILES [H+]
- Tryptophanyl-Phenylalanine (MNXM744944; biggM:trpphe), C20H21N3O3, charge 0, SMILES N[C@H](CC1=CNC2=C1C=CC=C2)C(=O)N[C@@H](CC1=CC=CC=C1)C(=O)O

The same reaction in each source database:
- BiGG TRPPHEt (Transport of TrpPhe, Extracellular): H+ [cytosol] + Tryptophanyl-Phenylalanine [cytosol] = H+ [extracellular] + Tryptophanyl-Phenylalanine [extracellular]
- VMH TRPPHEt: h [extracellular] + Tryptophanyl-Phenylalanine [extracellular] => h [cytosol] + Tryptophanyl-Phenylalanine [cytosol]
